Proposed model the ErbB2 receptor regulation during G1/S transition via cyclin D1 and c-Myc in CDK4i nonresponsive cells
The receptor tyrosine kinase ErbB2/HER2 governs CDK4 inhibitor sensitivity, timing, and irreversibility of the G1/S transition. Ayaka Nagasato-Ichikawa, et al. J Biol Chem. 2025 Dec;301(12). PMC12666559, F7

Proposed model the ErbB2 receptor regulation during G1/S transition via cyclin D1 and c-Myc in CDK4i nonresponsive cells.A, in low ErbB2-expressing cells, CDK4 inhibition leads to reduced pathway activity due to ErbB2 degradation via Hsp90 dis-colocalization. This attenuates the transcriptional activity of c-Myc activated by epigenetic changes. Consequently, a subpopulation of cells unresponsive to CDK4i exhibits a delayed G1/S transition. B, in high ErbB2-expressing cells, increased AKT activity leads to increased c-Myc expression. Subsequently, the expression of p27, which is critical for the stability of cyclin D1/CDK4 during the G1 phase, is suppressed by c-Myc, resulting in cell cycle arrest after CDK4 inhibition. This arrest is reversibly maintained by the strong transcriptional activity of c-Myc, ultimately sustaining survival signals

Candidate Homo sapiens genes, from OCR of the figure and alias matching: ERBB2, CCND1, CDK4
